Pathway figure: Signal pathways and treatment of cytokine storm in COVID-19
Paper: The signal pathways and treatment of cytokine storm in COVID-19. Lan Yang, et al. Signal Transduct Target Ther. 2021;6:255. PMC8261820, F3
Text mining of the figure suggests these Homo sapiens genes: TLR7, ACE2, MYD88, TLR3, TLR8, MAVS, IRF3, IRF7, TYK2, JAK1, STAT1, STAT2, IRF9

Caption: The signaling pathways for the production and function of IFN-I after SARS-CoV-2 infection. After infection, the genomic ssRNAs and replicative dsRNA intermediates of SARS-CoV-2 are recognized by endosomal toll-like receptors TLR3, 7, 8, and cytosolic RNA sensors, RIG-1/MDA5; next, downstream transcription factors including NF-κB and IRF3/7 are activated to induce the production of pro-inflammatory cytokines and IFN-I. IFN-I can activate the JAK1/TYK2–STAT1/2 pathway, promoting the formation of the STAT1/2/IRF9 complex and initiating the transcription of ISGs to produce anti-virus mediators, and it can also nonconventionally activate inflammatory pathways such as NF-κB and MAPK pathways to induce the expression of pro-inflammatory cytokines and paradoxical hyperinflammation in COVID-19
